purine-nucleoside:phosphate ribosyltransferase
KEGG reaction R08368

Equation:
N-D-Ribosylpurine + Orthophosphate <=> Purine + alpha-D-Ribose 1-phosphate

Compounds:
- Orthophosphate (C00009, H3PO4)
- alpha-D-Ribose 1-phosphate (C00620, C5H11O8P)
- N-D-Ribosylpurine (C15586, C10H12N4O4)
- Purine (C15587, C5H4N4)

Substrate-product pairs:
- N-D-Ribosylpurine / Purine (RC00122)

Enzymes:
- purine-nucleoside phosphorylase (EC 2.4.2.1)

Orthologs:
- purine-nucleoside phosphorylase (punA, PNP, K03783): human PNP; budding yeast PNP1; E. coli xapA
- purine-nucleoside phosphorylase (deoD, K03784): E. coli deoD

Comment:
- general reaction (see R01561, R01863, R02147 and  R02297)

Cross-references:
- RHEA: 19808
